# SRSF5
Type: protein
Organism: Homo sapiens
Identifier: Q13243
Protein name: Serine/arginine-rich splicing factor 5

Curated causal relations that act on it:
1. AKT2 (RAC-beta serine/threonine-protein kinase) up-regulates the activity of SRSF5 by phosphorylation at Ser86 (GRGRGRYsDRFSSRR).
  Evidence (PMID 15684423; Rattus norvegicus): Here we show that Akt2 kinase phosphorylated SRp40 in vivo and in vitro. Mutation of Ser86 on SRp40 blocked in vitro phosphorylation.
2. SMURF1 (E3 ubiquitin-protein ligase SMURF1) destabilizes SRSF5 by ubiquitination.
  Evidence (PMID 29942010; Homo sapiens): K125 was also the major site of SRSF5 ubiquitylation mediated by Smurf1. Smurf1 targets SRSF5 for degradation upon low glucose